Model of the cellular entry of VLPs and subsequent antigen presentation
Advanced Antigen Delivery of Murine Survivin: Chimeric Virus-Like Particles in Cancer Vaccine Research. Thomas Schumacher, et al. Int J Biomed Sci. 2007 Sep;3(3):199-205. PMC3614679, F1

Model of the cellular entry of VLPs and subsequent antigen presentation. Within antigen presenting cells (APCs) the endosome-mediated internalization pathway for antigens delivered by polyomavirus VLPs, coincides with the TAP-dependent MHC class I-specific antigen processing and presentation process of the ER. Therefore, MHC class I-restricted CD8 T cells are preferentially induced by VLP-based immunization. Alternatively, VLP vaccination may also lead to the stimulation of MHC class II-restricted CD4 T cells via antigen uptake along the endosomal-lysosomal pathway to MHC class II-loading compartments of APCs. Cellular receptors are recognized via α-2,3-sialic acid residues, with ganglioside GD1 and 1-integrin being the primary and secondary receptors.

Text mining of the figure suggests these Homo sapiens genes: CD8A, CD4, CD8B, GPR162
